Smith-Magenis and Potocki-Lupski syndrome copy number variation
Organism: Homo sapiens. WikiPathways WP5381.
Classified as: disease pathway; Potocki-Lupski syndrome; Smith-Magenis syndrome

The Smith-Magenis syndrome, is the result from a deletion of chr17:chr17:16,82-18,28, while the Potocki-Lupski syndrome is the result of a duplication of this area.

How the pathway is wired (the order is not curated; it follows the arrows of the diagram):
1. FLCN -| LDHA (PMID 34381247)
2. FLCN binds FLCN:FNIP1 complex (PMID 25775561)
3. FLCN binds FNIP2:FLCN complex (PMID 17028174, 29296509)
4. LDHA stimulates [glycolysis] (PMID 34381247)
5. FLCN:FNIP1 complex binds RRAGA (PMID 24081491)
6. RRAGA binds MTORC1:MLST8:RPTOR:MTOR complex (PMID 20381137)
7. MTORC1:MLST8:RPTOR:MTOR complex stimulates [MTOR signalling] (PMID 20381137)
8. FNIP2:FLCN complex stimulates [Autophagy] (PMID 25126726)
9. TNFRSF13B binds BAFF:TNFRSF13B complex (PMID 10973284, 19034695)
10. TNFRSF13B binds TNFSF13:TNFRSF13B complex (PMID 10973284, 19034695)
11. TNFSF13:TNFRSF13B complex binds PRDM1 (PMID 19034695)
12. TNFSF13:TNFRSF13B complex binds BIRC2 (PMID 19034695)
13. PRDM1 -| [cell cycle] (PMID 27474451)
14. PRDM1 -| BCL6 (PMID 25866827)
15. PRDM1 -> plasma cell differentiation (PMID 12626569)
16. BIRC2 -| MAP3K14 (BIRC2 inhibits NIK by targetting it for degradation by the ubiquitin proteosome system; PMID 25866827)
17. MAP3K14 stimulates [noncanonical NF-kB pathway] (PMID 25866827)
18. MPRIP -| RhoA (by binding to RhoA, MPRIP activates the GTPase activity of Rhoa; PMID 15545284)
19. MPRIP binds MYPT1 (PPP1R12A) {P} (PMID 15545284)
20. RhoA binds ROCK1 (PMID 31632513)
21. ROCK1 stimulates [Microtubule cytoskeleton regulation] (PMID 15545284)
22. ROCK1 binds (PTEN, FHOD1, MYPT1 (PPP1R12A) {P}, ETV5, PPP1R14A) (PMID 26635606)
23. ROCK1 binds LIMK1 {P} (PMID 31632513)
24. RP11-45M22.4 -> specific function unknown
25. (MIGA1, MIGA2) binds PLD6 (PMID 26711011)
26. PLD6 binds MYC (PMID 26678338)
27. MYC stimulates AMPK complex:PRKAA1:PRKAG2:PRKAB1 complex (PMID 26678338)
28. AMPK complex:PRKAA1:PRKAG2:PRKAB1 complex -| (YAP1, WWTR1) (PMID 26678338)
29. (YAP1, WWTR1) stimulates STAT3 (PMID 34463254)
30. BAFF -| BCL2L11 (PMID 25866827)
31. BCL2L11 binds [Apoptosis] (PMID 11301022, 25866827)
32. cardiolipin => phosphatidate (catalysed by PLD6; PMID 17028579, 26711011)
33. phosphatidate => diacylglycerol (catalysed by lipin family; PMID 24599962)
34. phosphatidate stimulates [PiRNA biogenesis] (PMID 21397847)
35. phosphatidate -> mitochondrial fusion (PMID 21397848)
36. diacylglycerol -> Mitochondrial fission (PMID 24599962)
37. CFL2 => CFL2 {P} (catalysed by LIMK1 {P}; PMID 31632513, 26635606)
38. CFL2 {P} -> increase and stabilization of actin filaments
39. TFE3 => TFE3 {P} (catalysed by MTORC1:MLST8:RPTOR:MTOR complex; PMID 31672913, 21617040)
40. COPS3 binds COP9 signalosome:COPS7A:COPS5:COPS6:COPS8:COPS3:COPS2:COPS4:GPS1:Zinc 2+ complex (PMID 37201626)
41. COP9 signalosome:COPS7A:COPS5:COPS6:COPS8:COPS3:COPS2:COPS4:GPS1:Zinc 2+ complex stimulates [E3 ubiquitin ligase signalling pathway] (PMID 11337588)
42. MED9 binds Core mediator complex:MED9 complex (PMID 19077037)
43. Core mediator complex:MED9 complex stimulates [RNA polymerase II] (PMID 33902108)
44. RAI1 binds CLOCK (PMID 22578325)
45. CREB1 => CREB (CREB1) {P} (inhibited by RASD1; PMID 26739966)
46. CREB1 stimulates [synaptogenesis and neurogenesis] (PMID 27404655)
47. PE -> PMME (catalysed by PEMT; PMID 12431977, 15927961)
48. PMME -> PDME (catalysed by PEMT; PMID 12431977, 15927961)
49. PDME -> phosphatidylcholine (catalysed by PEMT; PMID 12431977, 15927961)
50. phosphatidylcholine stimulates [Phosphatidylcholine catabolism] (PMID 15927961)
51. Uracil {P} => Uracil (catalysed by NT5M; PMID 10899995)
52. Uracil -> Protects mitochondrial DNA replication from excess dTTP
53. FE65 (APBB1) binds APP (inhibited by RASD1; PMID 18922798)
54. APP stimulates [synaptogenesis and neurogenesis] (PMID 25122912)
55. Thymine {P} => Thymine (catalysed by NT5M; PMID 10899995)
56. Thymine -> Protects mitochondrial DNA replication from excess dTTP (PMID 10899995)
57. PER1 binds melatonin (PMID 27362940)
58. melatonin -| cortisol (PMID 1609019)
59. cortisol -| melatonin (PMID 1609019)
60. (TP53, JUN, ITPK1, IRF8) -> (IRF8 {P}, ITPK1 {P}, JUN {P}, TP53 {P}) (catalysed by COP9 signalosome:COPS7A:COPS5:COPS6:COPS8:COPS3:COPS2:COPS4:GPS1:Zinc 2+ complex; PMID 11285227, 11337588)
61. GID4 binds MAEA:MKLN1:ARMC8:WDR26:RMND5A:RANBP9:GID4 complex (PMID 31285494)
62. DRG2 -| (ROS, ARG2) (PMID 35270019)
63. DRG2 -> regulation of endothelial senescence (PMID 35270019)
64. MIR33B -| PCK1 (PMID 33772227)
65. MIR33B binds SREB2 (GPR85) (PMID 33772227)
66. SREB2 (GPR85) stimulates [Fatty acid synthesis] (PMID 33772227)
67. TOM1L2 binds TOLLIP:TOM1L2 complex (PMID 16412388)
68. LRRC48 (DRC3) binds DRC1:DRC3:CCDC65 (DRC2):GAS8 (DRC4):TCTE1 (DRC5):FBXL13:DRC7:EFCAB2 (DRC8):IQCG (DRC9):IQCD (DRC10):IQCA1 (DRC11) complex (PMID 36627292)
69. DRC1:DRC3:CCDC65 (DRC2):GAS8 (DRC4):TCTE1 (DRC5):FBXL13:DRC7:EFCAB2 (DRC8):IQCG (DRC9):IQCD (DRC10):IQCA1 (DRC11) complex binds IFT22 (PMID 36627292)
70. IFT22 binds Intraflagellar transport complex B:IFT22:IFT81:IFT74:TTC26 (IFT56):IFT46:IFT52:IFT172:IFT80:IFT88:TTC30B (IFT70B):IFT57:CLUAP1 (IFT38):IFT20:IFT27:IFT25:TRAF3IP1 (IFT54) complex (PMID 36627292)
71. Intraflagellar transport complex B:IFT22:IFT81:IFT74:TTC26 (IFT56):IFT46:IFT52:IFT172:IFT80:IFT88:TTC30B (IFT70B):IFT57:CLUAP1 (IFT38):IFT20:IFT27:IFT25:TRAF3IP1 (IFT54) complex -> assembly of the axoneme during spermiogenesis (PMID 36627292, 25411337)
72. ATPAF2 stimulates ATP synthase complex (PMID 11410595)
73. Y RNA binds RO60 (PMID 26159929, 32285422)
74. Y RNA -> Initiation of chromosomal DNA replication (PMID 26159929, 32285422)
75. RO60 -> RNA stability and cellular stress response (PMID 26159929, 32285422)
76. MYO15A -> traffics and delivers critical molecules required for stereocilia development (PMID 33372036)
77. (NR1H3, NR1H2) stimulates SREBF1 (PMID 11287605)
78. SREBF1 binds (FOXA1, FOXA2, HES6, FERD3L) (PMID 32375051)
79. SREBF1 stimulates [Fatty acid synthesis] (PMID 11287605)
80. (FOXA1, FOXA2, HES6, FERD3L) => Midbrain dopaminergic neurogenesis (PMID 32375051)
81. mRNA {Me} => mRNA (catalysed by ALKBH5; demethylation of N6-methyadenosine; oxidatively demethylation; PMID 23177736, 24616105, 24778178, 24489119)
82. mRNA -> late meiotic and haploid phases of spermatogenesis (PMID 23177736, 24489119)
83. DRC3 binds IFT81 (PMID 36627292)
84. DRC3 binds IFT74 (PMID 36627292)
85. IFT81 binds Intraflagellar transport complex B:IFT22:IFT81:IFT74:TTC26 (IFT56):IFT46:IFT52:IFT172:IFT80:IFT88:TTC30B (IFT70B):IFT57:CLUAP1 (IFT38):IFT20:IFT27:IFT25:TRAF3IP1 (IFT54) complex (PMID 36627292)
86. IFT74 binds Intraflagellar transport complex B:IFT22:IFT81:IFT74:TTC26 (IFT56):IFT46:IFT52:IFT172:IFT80:IFT88:TTC30B (IFT70B):IFT57:CLUAP1 (IFT38):IFT20:IFT27:IFT25:TRAF3IP1 (IFT54) complex (PMID 36627292)
87. (PCK1, G6PC1) stimulates Gluconeogenesis (PMID 33772227)
88. 3xCLTC:2xCLTA:CLTB complex binds Endosome (catalysed by TOLLIP:TOM1L2 complex; PMID 16412388)
89. MYO16 binds Endosome (catalysed by TOLLIP:TOM1L2 complex; PMID 28591580, 23781020)
90. HBP1 => HBP1 {Ub} (catalysed by MAEA:MKLN1:ARMC8:WDR26:RMND5A:RANBP9:GID4 complex; PMID 29911972)
91. TOP3A modifies Zinc 2+:BML (BLM):RMI2:RMI1:TOP3A:Magnesium 2+:BTR complex complex (PMID 23543275)
92. TOP3A -> decatenation and segregation of mtDNA (PMID 29290614)
93. Zinc 2+:BML (BLM):RMI2:RMI1:TOP3A:Magnesium 2+:BTR complex complex -> [Homologous recombination] (PMID 29290614)
94. FLII binds CARM1:GRIP1 complex
95. MIEF2 binds DRP1 (DENR) [mitochondria] (PMID 30338314, 23921378)
96. DRP1 (DENR) [mitochondria] stimulates CLEC16A [mitochondria] (PMID 32312970)
97. DRP1 (DENR) [mitochondria] stimulates mitochondrial fission [mitochondria] (PMID 35023587, 30338314)
98. DRP1 (DENR) [mitochondria] binds BAX [mitochondria] (PMID 32312970, 35023587)
99. CLEC16A [mitochondria] binds RNF41 (By binding to RNF41, CLEC16A stabilizes RNF41 and prevents its degradation. Therefore does CLEC16A stimulate RNF41; PMID 24949970, 37175930)
100. BAX [mitochondria] stimulates cytochrome C release (PMID 32312970, 35023587)
101. cytochrome C release stimulates [Apoptosis] (PMID 32312970, 35023587)
102. SMCR8 -| MLST8:RPTOR:MTOR:MTORC1 complex (PMID 30696333, 31847700)
103. SMCR8 binds C9orf72-SMCR8:C9ORF72:WDR41:SMCR8 complex (PMID 27193190)
104. MLST8:RPTOR:MTOR:MTORC1 complex -| [Autophagy] (PMID 31554253)
105. C9orf72-SMCR8:C9ORF72:WDR41:SMCR8 complex stimulates ULK1:RB1CC1:ATG13:ATG101:ULK1 complex complex (PMID 30696333)
106. ULK1:RB1CC1:ATG13:ATG101:ULK1 complex complex stimulates [Autophagy] (PMID 30696333)
107. LLGL1 binds MYH2 (PMID 15735678)
108. LLGL1 binds PARD6B:PAR cell polarity complex:PRKCI:PARD3 complex (PMID 12725730)
109. MYH2 -> regulation of cytoskeleton (PMID 15735678)
110. PARD6B:PAR cell polarity complex:PRKCI:PARD3 complex -> regulation of epithelial cell polarity (PMID 12725730, 15735678)
111. pyridoxal 5'-phosphate(2-) binds SHMT1 (PMID 34439169)
112. MYD88 binds TLR4:MYD88 complex (inhibited by FLII; PMID 16424162, 29990871)
113. TLR4:MYD88 complex stimulates NFKB1:NF-κB P50/P65:RELA complex (stimulates translocation to the nucleus; PMID 16424162, 29990871)
114. NFKB1:NF-κB P50/P65:RELA complex drives transcription or translation of TNF (PMID 29990871)
115. NFKB1:NF-κB P50/P65:RELA complex drives transcription or translation of IL1B (PMID 29990871)
116. TNF stimulates [TNF-α signaling pathway] (PMID 11005254)
117. IL1B -> homeostatic functions such as feeding, sleeping and temperature but also role in inflammation and pain (PMID 19166877)
118. glycine => L-serine + one-carbon compound (catalysed by SHMT1; PMID 8505317, 24698160)
119. UBP8 (USP8) modifies RNF41 (PMID 24949970)
120. GDI2:RAB10 complex => RAB10 (catalysed by LLGL1; PMID 21856246)
121. RAB10 -> Axonogenesis (PMID 21856246)
122. one-carbon compound -> synthesis of methionine, thymidylate, and purines in the cytoplasm. (PMID 29452640)
123. PRKN [mitochondria] binds PRKN {Ub} (catalysed by RNF41; PMID 18541373, 15632191, 37175930)
124. PRKN [mitochondria] stimulates [Mitophagy] (PMID 24949970)
125. RAB8A {GDP} => RAB8A {GTP} (catalysed by C9orf72-SMCR8:C9ORF72:WDR41:SMCR8 complex; PMID 20562859, 27103069)
126. RAB8A {GTP} stimulates [Autophagy] (PMID 28720835)
127. RAB39B {GDP} => RAB39B {GTP} (catalysed by C9orf72-SMCR8:C9ORF72:WDR41:SMCR8 complex; PMID 20562859, 27103069)
128. RAB39B {GTP} stimulates [Autophagy] (PMID 32761840)
129. (CRY1, CRY2, PER1) => (CRY1 {P}, CRY2 {P}, PER1 {P}) (catalysed by CDK1; PMID 36675058, 25271155, 30558467)
130. (CRY1 {P}, CRY2 {P}, PER1 {P}) -| BMAL1:CLOCK complex (PMID 36675058)
131. BMAL1:CLOCK complex binds (CRY1, CRY2, PER1) (PMID 22578325, 36675058)

Also drawn, without a connecting line: Metabolite; SMCR5; SMCR2

Members (164): IRF8, ITPK1, JUN, TFE3, TFEB, PTEN, CRY1, CREB1, STAT3, LDHA, PRKAA1, USP8, FHOD1, AP-1 family, MLST8, RRAGA, APP, APBB1, YAP1, MIGA1, MYC, TP53, CARM1, MAEA, DRC1, PRKN, C9orf72, NR1H3, TLR4, RAB8A, RNF41, NFKB1, IFT81, PCK1, NR1H2, TOLLIP, WDR41, DRC3, RO60, MYH2, CLTC, TNF, GRIP1, PARD6B, MPRIP, CLTA, GPR85, HBP1, MYO16, ARG2, PEMT, SMCR8, DENR, GDI2, FOXA1, NT5M, FNIP2, TNFRSF13B, COPS3, MAP3K14, ATPAF2, PPP1R12A, RAI1, BAFF, PRDM1, GID4, ALKBH5, DRG2, BAX, MIEF2, CLEC16A, CFL2, TOP3A, FLII, RASD1, BCL2L11, CRY2, TOM1L2, PER1, FLCN, ROCK1, LIMK1, BLM, TNFSF13, RMI2, MYO15A, RMI1, BMAL1, RHOA, SREBF1, MED9, CDK1, BIRC2, BCL6, LLGL1, CLOCK, SHMT1, RAB39B, ULK1, RB1CC1, ATG13, ATG101, RPTOR, MTOR, MYD88, RELA, IL1B, PRKCI, PARD3, RAB10, Y RNA, DRC2, DRC4, DRC5, FBXL13, DRC7, DRC8, DRC9, DRC10, DRC11, IFT74, IFT22, IFT56, IFT46, IFT52, IFT172, IFT80, IFT88, IFT70B, IFT57, IFT38, IFT20, IFT27, IFT25, IFT54, CLTB, MIR33B, G6PC1, FOXA2, HES6, FERD3L, SMCR5, MKLN1, ARMC8, WDR26, RMND5A, RANBP9, SMCR2, RP11-45M22.4, PLD6, MIGA2, PRKAG2, PRKAB1, WWTR1, ETV5, PPP1R14A, FNIP1, COPS7A, COPS5, COPS6, COPS8, COPS2, COPS4, GPS1

Compounds: Thymine, PDME, phosphatidate, PE, Uracil, cardiolipin, diacylglycerol, ROS, mRNA, cortisol, Zinc 2+, one-carbon compound, L-serine, melatonin, glycine, Magnesium 2+, pyridoxal 5'-phosphate(2-), PMME, phosphatidylcholine, Metabolite

Linked pathways: MTOR signalling; Phosphatidylcholine catabolism; Microtubule cytoskeleton regulation; Autophagy; RNA polymerase II; E3 ubiquitin ligase signalling pathway; glycolysis; synaptogenesis and neurogenesis; cell cycle; noncanonical NF-kB pathway; PiRNA biogenesis; Fatty acid synthesis; TNF-α signaling pathway; Mitophagy; Homologous recombination; Apoptosis; Pathway
Diagram labels: Chr17: 16,812,771; Legend; Data node for a protein coding gene or its protein; Gene Product; Data node for a RNA gene or its RNA transcript; Data node for a pseudogene; Data node for a metabolite; Data node for a pathway; inactive state; Complex; Phosphorylated protein; Ubiquitinated protein; Methylated protein or gene; Chr17: 18,280,000
Notes on components:
- MPRIP: KIAA0864, M-RIP, MRIP, RHOIP3, RIP3, p116Rip are other names for MPRIP
- TNFRSF13B: CD267, CVID, CVID2, RYZN, TACI, TNFRSF14B are synonyms
- TNFRSF13B: expressed on CD27+ B memory cells
- TNFRSF13B: receptor for TNFSF 13 and BAFF
- MAP3K14: NIK is short for NF-κB-inducing kinase
- BAFF: Blys is a synonym
- MIEF2: outer mitochondrial membrane
- BCL2L11: also known as BCL2L11
- TNFSF13: APRIL is a synonym of TNFSF13
- MYO15A: expressed in hair cells of the inner ear
- BIRC2: cIAP-1 is a synonym for BIRC2
- IL1B: proinflammatory cytokine
- mRNA {Me}: demethylation of N6-methyladenosine (m6A)
- DRC3: Is protein of LRRC48
- PLD6: ZUC and MitoPLD are different names for PLD6
Literature for components:
- TNFRSF13B: PMID 23269199
- CLTB: PMID 16699812
References:
- Agbu P et al. (2021) MicroRNA-mediated regulation of glucose and lipid metabolism. Nat Rev Mol Cell Biol. PMID 33772227
- Williams SR et al. (2012) Smith-Magenis syndrome results in disruption of CLOCK gene transcription and reveals an integral role for RAI1 in the maintenance of circadian rhythmicity. Am J Hum Genet. PMID 22578325
- Zheng G et al. (2013) ALKBH5 is a mammalian RNA demethylase that impacts RNA metabolism and mouse fertility. Mol Cell. PMID 23177736
- Sancak Y et al. (2010) Ragulator-Rag complex targets mTORC1 to the lysosomal surface and is necessary for its activation by amino acids. Cell. PMID 20381137
- Tumbarello DA et al. (2013) Myosin VI and its cargo adaptors - linking endocytosis and autophagy. J Cell Sci. PMID 23781020
- Oda T et al. (2015) Detailed structural and biochemical characterization of the nexin-dynein regulatory complex. Mol Biol Cell. PMID 25411337
- Zhang F et al. (2023) COPS3 inhibition promotes cell proliferation blockage and anoikis via regulating PFKFB3 in osteosarcoma cancer cells. Eur J Pharmacol. PMID 37201626
- Aik W et al. (2014) Structure of human RNA N6-methyladenine demethylase ALKBH5 provides insights into its mechanisms of nucleic acid recognition and demethylation. Nucleic Acids Res. PMID 24489119
- Zhang Y et al. (2015) Effect of TACI signaling on humoral immunity and autoimmune diseases. J Immunol Res. PMID 25866827
- Shao Q et al. (2020) C9orf72 and smcr8 mutant mice reveal MTORC1 activation due to impaired lysosomal degradation and exocytosis. Autophagy. PMID 31847700
- Shields DJ et al. (2005) Localization-independent regulation of homocysteine secretion by phosphatidylethanolamine N-methyltransferase. J Biol Chem. PMID 15927961
- Yu F et al. (2008) Parkin is ubiquitinated by Nrdp1 and abrogates Nrdp1-induced oxidative stress. Neurosci Lett. PMID 18541373
- Lawrence RE et al. (2019) Structural mechanism of a Rag GTPase activation checkpoint by the lysosomal folliculin complex. Science. PMID 31672913
- Koga Y et al. (2005) p116Rip decreases myosin II phosphorylation by activating myosin light chain phosphatase and by inactivating RhoA. J Biol Chem. PMID 15545284
- Wang T et al. (2011) Lgl1 activation of rab10 promotes axonal membrane trafficking underlying neuronal polarization. Dev Cell. PMID 21856246
- Jiang F et al. (2021) The ATPase mechanism of myosin 15, the molecular motor mutated in DFNB3 human deafness. J Biol Chem. PMID 33372036
- Nicholls TJ et al. (2018) Topoisomerase 3α Is Required for Decatenation and Segregation of Human mtDNA. Mol Cell. PMID 29290614
- La Cava A (2013) Targeting the BLyS-APRIL signaling pathway in SLE. Clin Immunol. PMID 23269199
- Yoshikawa T et al. (2001) Identification of liver X receptor-retinoid X receptor as an activator of the sterol regulatory element-binding protein 1c gene promoter. Mol Cell Biol. PMID 11287605
- Woodford MR et al. (2021) The tumor suppressor folliculin inhibits lactate dehydrogenase A and regulates the Warburg effect. Nat Struct Mol Biol. PMID 34381247
- Settembre C et al. (2011) TFEB links autophagy to lysosomal biogenesis. Science. PMID 21617040
- Xu C et al. (2014) Structures of human ALKBH5 demethylase reveal a unique binding mode for specific single-stranded N6-methyladenosine RNA demethylation. J Biol Chem. PMID 24778178
- (2000) A deoxyribonucleotidase in mitochondria: involvement in regulation of dNTP pools and possible link to genetic disease Proc Natl Acad Sci U S A. PMID 10899995
- Feng C et al. (2014) Crystal structures of the human RNA demethylase Alkbh5 reveal basis for substrate recognition. J Biol Chem. PMID 24616105
- Soleimanpour SA et al. (2014) The diabetes susceptibility gene Clec16a regulates mitophagy. Cell. PMID 24949970
- Zhou S et al. (2023) DRC3 is an assembly adapter of the nexin-dynein regulatory complex functional components during spermatogenesis in humans and mice. Signal Transduct Target Ther. PMID 36627292
- Chen YD et al. (2017) Exophagy of annexin A2 via RAB11, RAB8A and RAB27A in IFN-γ-stimulated lung epithelial cells. Sci Rep. PMID 28720835
- Wang T et al. (2006) Flightless I homolog negatively modulates the TLR pathway. J Immunol. PMID 16424162
- Nguyen TP et al. (2017) Amino acid and small GTPase regulation of mTORC1. Cell Logist. PMID 29296509
- Farshadi E et al. (2019) The positive circadian regulators CLOCK and BMAL1 control G2/M cell cycle transition through Cyclin B1. Cell Cycle. PMID 30558467
- Deng Z et al. (2019) RhoA/ROCK pathway: implication in osteoarthritis and therapeutic targets. Am J Transl Res. PMID 31632513
- Lau KF et al. (2008) Dexras1 interacts with FE65 to regulate FE65-amyloid precursor protein-dependent transcription. J Biol Chem. PMID 18922798
- Samangouei P et al. (2018) MiD49 and MiD51: New mediators of mitochondrial fission and novel targets for cardioprotection. Cond Med. PMID 30338314
- Palmer CS et al. (2013) Adaptor proteins MiD49 and MiD51 can act independently of Mff and Fis1 in Drp1 recruitment and are specific for mitochondrial fission. J Biol Chem. PMID 23921378
- Ren K et al. (2009) Role of interleukin-1beta during pain and inflammation. Brain Res Rev. PMID 19166877
- . PMID 11301022
- Monteleone P et al. (1992) Temporal relationship between melatonin and cortisol responses to nighttime physical stress in humans. Psychoneuroendocrinology. PMID 1609019
- Behrends C et al. (2010) Network organization of the human autophagy system. Nature. PMID 20562859
- Hasumi H et al. (2015) Folliculin-interacting proteins Fnip1 and Fnip2 play critical roles in kidney tumor suppression in cooperation with Flcn. Proc Natl Acad Sci U S A. PMID 25775561
- Treml JF et al. (2009) The BLyS family: toward a molecular understanding of B cell homeostasis. Cell Biochem Biophys. PMID 19034695
- Pinthong C et al. (2014) Distinct biochemical properties of human serine hydroxymethyltransferase compared with the Plasmodium enzyme: implications for selective inhibition. FEBS J. PMID 24698160
- Karagianni F et al. (2022) Predominant Role of mTOR Signaling in Skin Diseases with Therapeutic Potential. Int J Mol Sci. PMID 35163615
- Yu G et al. (2000) APRIL and TALL-I and receptors BCMA and TACI: system for regulating humoral immunity. Nat Immunol. PMID 10973284
- Baumkötter F et al. (2014) Amyloid precursor protein dimerization and synaptogenic function depend on copper binding to the growth factor-like domain. J Neurosci. PMID 25122912
- Minton DR et al. (2018) Serine Catabolism by SHMT2 Is Required for Proper Mitochondrial Translation Initiation and Maintenance of Formylmethionyl-tRNAs. Mol Cell. PMID 29452640
- Hartmann S et al. (2015) The Function of Rho-Associated Kinases ROCK1 and ROCK2 in the Pathogenesis of Cardiovascular Disease. Front Pharmacol. PMID 26635606
- Garrow TA et al. (1993) Cloning of human cDNAs encoding mitochondrial and cytosolic serine hydroxymethyltransferases and chromosomal localization. J Biol Chem. PMID 8505317
- Choi SY et al. (2006) A common lipid links Mfn-mediated mitochondrial fusion and SNARE-regulated exocytosis. Nat Cell Biol. PMID 17028579
- Martins G et al. (2008) Regulation and functions of Blimp-1 in T and B lymphocytes. Annu Rev Immunol. PMID 18370921
- Takahashi H et al. (2009) Saccharomyces cerevisiae Med9 comprises two functionally distinct domains that play different roles in transcriptional regulation. Genes Cells. PMID 19077037
- Sellier C et al. (2016) Loss of C9ORF72 impairs autophagy and synergizes with polyQ Ataxin-2 to induce motor neuron dysfunction and cell death. EMBO J. PMID 27103069
- Györy I et al. (2003) Identification of a functionally impaired positive regulatory domain I binding factor 1 transcription repressor in myeloma cell lines. J Immunol. PMID 12626569
- Royle SJ (2006) The cellular functions of clathrin. Cell Mol Life Sci. PMID 16699812
- Masters TA et al. (2017) MYO6 Regulates Spatial Organization of Signaling Endosomes Driving AKT Activation and Actin Dynamics. Cell Rep. PMID 28591580
- He L et al. (2021) YAP and TAZ are transcriptional co-activators of AP-1 proteins and STAT3 during breast cellular transformation. Elife. PMID 34463254
- Maitland MER et al. (2019) The mammalian CTLH complex is an E3 ubiquitin ligase that targets its subunit muskelin for degradation. Sci Rep. PMID 31285494
- Wan Z et al. (2016) PRDM1 overexpression induce G0/G1 arrest in DF-1 cell line. Gene. PMID 27474451
- Zhang J et al. (2016) CREB-mediated synaptogenesis and neurogenesis is crucial for the role of 5-HT1a receptors in modulating anxiety behaviors. Sci Rep. PMID 27404655
- Greenwood MP et al. (2016) Rasd1, a small G protein with a big role in the hypothalamic response to neuronal activation. Mol Brain. PMID 26739966
- Baba M et al. (2006) Folliculin encoded by the BHD gene interacts with a binding protein, FNIP1, and AMPK, and is involved in AMPK and mTOR signaling. Proc Natl Acad Sci U S A. PMID 17028174
- Kowalski MP et al. (2015) Functional roles of non-coding Y RNAs. Int J Biochem Cell Biol. PMID 26159929
- Sullivan PM et al. (2016) The ALS/FTLD associated protein C9orf72 associates with SMCR8 and WDR41 to regulate the autophagy-lysosome pathway. Acta Neuropathol Commun. PMID 27193190
- Valkov N et al. (2020) Y RNAs: Biogenesis, Function and Implications for the Cardiovascular System. Adv Exp Med Biol. PMID 32285422
- Tramonti A et al. (2021) Metformin Is a Pyridoxal-5'-phosphate (PLP)-Competitive Inhibitor of SHMT2. Cancers (Basel). PMID 34439169
- Dossou AS et al. (2019) The Emerging Roles of mTORC1 in Macromanaging Autophagy. Cancers (Basel). PMID 31554253
- Yamanaka T et al. (2003) Mammalian Lgl forms a protein complex with PAR-6 and aPKC independently of PAR-3 to regulate epithelial cell polarity. Curr Biol. PMID 12725730
- Leong KG et al. (2000) Signaling pathways mediated by tumor necrosis factor alpha. Histol Histopathol. PMID 11005254
- Manthei KA et al. (2013) The BLM dissolvasome in DNA replication and repair. Cell Mol Life Sci. PMID 23543275
- Dunlop EA et al. (2014) FLCN, a novel autophagy component, interacts with GABARAP and is regulated by ULK1 phosphorylation. Autophagy. PMID 25126726
- Tang BL (2021) RAB39B's role in membrane traffic, autophagy, and associated neuropathology. J Cell Physiol. PMID 32761840
- Pandey R et al. (2023) CLEC16A-An Emerging Master Regulator of Autoimmunity and Neurodegeneration. Int J Mol Sci. PMID 37175930
- Jenner A et al. (2022) DRP1 interacts directly with BAX to induce its activation and apoptosis. EMBO J. PMID 35023587
- Lyapina S et al. (2001) Promotion of NEDD-CUL1 conjugate cleavage by COP9 signalosome. Science. PMID 11337588
- Lampert F et al. (2018) The multi-subunit GID/CTLH E3 ubiquitin ligase promotes cell proliferation and targets the transcription factor Hbp1 for degradation. Elife. PMID 29911972
- Toledo EM et al. (2020) Srebf1 Controls Midbrain Dopaminergic Neurogenesis. Cell Rep. PMID 32375051
- Rengachari S et al. (2021) Structure of the human Mediator-RNA polymerase II pre-initiation complex. Nature. PMID 33902108
- Ono M et al. (2023) The Circadian Clock, Nutritional Signals and Reproduction: A Close Relationship. Int J Mol Sci. PMID 36675058
- Huang H et al. (2011) piRNA-associated germline nuage formation and spermatogenesis require MitoPLD profusogenic mitochondrial-surface lipid signaling. Dev Cell. PMID 21397848
- Schimanski CC et al. (2005) Reduced expression of Hugl-1, the human homologue of Drosophila tumour suppressor gene lgl, contributes to progression of colorectal cancer. Oncogene. PMID 15735678
- Wang ZG et al. (2001) Atp11p and Atp12p are assembly factors for the F(1)-ATPase in human mitochondria. J Biol Chem. PMID 11410595
- Zhong L et al. (2005) RING finger ubiquitin-protein isopeptide ligase Nrdp1/FLRF regulates parkin stability and activity. J Biol Chem. PMID 15632191
- . PMID 27362940
- Zhang Y et al. (2016) Mitoguardin Regulates Mitochondrial Fusion throughMitoPLD and Is Required for Neuronal Homeostasis. Mol Cell. PMID 26711011
- Petit CS et al. (2013) Recruitment of folliculin to lysosomes supports the amino acid-dependent activation of Rag GTPases. J Cell Biol. PMID 24081491
- Duan C et al. (2020) Drp1 regulates mitochondrial dysfunction and dysregulated metabolism in ischemic injury via Clec16a-, BAX-, and GSH- pathways. Cell Death Dis. PMID 32312970
- Matsumura R et al. (2014) The mammalian circadian clock protein period counteracts cryptochrome in phosphorylation dynamics of circadian locomotor output cycles kaput (CLOCK). J Biol Chem. PMID 25271155
- Le AN et al. (2022) DRG2 Depletion Promotes Endothelial Cell Senescence and Vascular Endothelial Dysfunction. Int J Mol Sci. PMID 35270019
- Lan Y et al. (2019) SMCR8 negatively regulates AKT and MTORC1 signaling to modulate lysosome biogenesis and tissue homeostasis. Autophagy. PMID 30696333
- Watanabe T et al. (2011) MITOPLD is a mitochondrial protein essential for nuage formation and piRNA biogenesis in the mouse germline. Dev Cell. PMID 21397847
- von Eyss B et al. (2015) A MYC-Driven Change in Mitochondrial Dynamics Limits YAP/TAZ Function in Mammary Epithelial Cells and Breast Cancer. Cancer Cell. PMID 26678338
- Baba T et al. (2014) Phosphatidic acid (PA)-preferring phospholipase A1 regulates mitochondrial dynamics. J Biol Chem. PMID 24599962
- Shields DJ et al. (2003) Membrane topography of human phosphatidylethanolamine N-methyltransferase. J Biol Chem. PMID 12431977
- Su Q et al. (2018) Role of TLR4/MyD88/NF-κB signaling pathway in coronary microembolization-induced myocardial injury prevented and treated with nicorandil. Biomed Pharmacother. PMID 29990871
- Bech-Otschir D et al. (2001) COP9 signalosome-specific phosphorylation targets p53 to degradation by the ubiquitin system. EMBO J. PMID 11285227
- Katoh Y et al. (2006) Recruitment of clathrin onto endosomes by the Tom1-Tollip complex. Biochem Biophys Res Commun. PMID 16412388